Endocardial Fibroelastosis is Caused by Aberrant Endothelial to Mesenchymal Transition
Endocardial Fibroelastosis is Caused by Aberrant Endothelial to Mesenchymal Transition. Xingbo Xu, et al. Circ Res. ;116(5):857-866. PMC4344885, Figure 6

(A) Schematic representation of EndMT regulated by different signaling pathways. Extrinsic signals stimulate endothelial cells to undergo EndMT through ligands binding to various receptors such as receptor tyrosine kinases (RTK), transforming growth factor receptor (TGFBR), and NOTCH receptor. Once getting activated, these pathways either independently trigger unknown mechanisms or work in concert through common pathway intermediates like SMAD2/3, thereby activating EndMT transcription factor, which leads to loss of endothelial cell characteristics, i.e. expression of VE-Cadherin. The presence of BMP7 can activate the BMP pathway through binding to bone morphogenetic protein receptors (BMPR), thereby activating SMAD1/5/8 which can block the EndMT-inducing signals to ultimately maintain endothelial cell characteristics.

Automatic matches of the figure's words to Homo sapiens gene names (unchecked): EGF, JAG1, BMP7, SMAD2, SMAD3, SMAD5, SMAD1, CDH1
